Left side:
- 4-methylphenol [p-cresol] (inside): CHEBI:17847; formula C7H8O, charge 0; SMILES Cc1ccc(O)cc1
Right side:
- 4-methylphenol [p-cresol] (outside): CHEBI:17847; formula C7H8O, charge 0; SMILES Cc1ccc(O)cc1
Reaction SMILES (left to right): CC1=CC=C(O)C=C1>>CC1=CC=C(O)C=C1
Status: approved, transport across a membrane, chemically balanced.

These participants make up RHEA:35071: 4-methylphenol(in) = 4-methylphenol(out)
Cross-references: EcoCyc TRANS-RXN0-500; MetaCyc TRANS-RXN0-500
